Pathway figure: MicroRNAs Expression in Response to rhNGF in Epithelial Corneal Cells: Focus on Neurotrophin Signaling Pathway
Paper: MicroRNAs Expression in Response to rhNGF in Epithelial Corneal Cells: Focus on Neurotrophin Signaling Pathway. Chiara Compagnoni, et al. Int J Mol Sci. 2022 Apr;23(7):3597. PMC8998691, F2
Candidate Homo sapiens genes, from OCR of the figure and alias matching: MGA, TRA, SON
Candidate Mus musculus genes, from OCR of the figure and alias matching: Scl2, Gars1, Mga, Son

Caption: MiRNA-target genes interactions in neurotrophin signaling pathway. Neo4J graph of relationships between significant miRNAs and target genes. Colors of nodes as follows: green: hypo-expressed miRNAs; red: hyper-expressed miRNAs; blue: predicted target genes from DIANA-microT analysis; violet: experimentally supported target genes from DIANA-TarBase analysis; yellow: target genes identified by both DIANA-microT and TarBase analysis. Symbols as follows: +: induction of target gene upregulation; −: induction of target gene downregulation.
